Curated chemical-gene interactions, Comparative Toxicogenomics Database
Organism: organism not stated

The compound results in increased expression of protein:
- CCL2 (PMID 17699372)

Compound: Ferric Oxide, Saccharated (MeSH D000077605)
